Drug: Silibinin (INN)
KEGG drug D08515
Also called: Silymarin I; Legalon (TN)

Properties:
  Formula: C25H22O10
  Exact mass: 482.1213
  Mol weight: 482.43
  Source: Silybum marianum

Efficacy:
  Hepatoprotectant

Classification:
  Anatomical Therapeutic Chemical (ATC) classification > A ALIMENTARY TRACT AND METABOLISM > A05 BILE AND LIVER THERAPY > A05B LIVER THERAPY, LIPOTROPICS > A05BA Liver therapy > A05BA03 Silymarin

Comment:
  Flavonolignan
  Same as: C07610
  ATC code: A05BA03

Cross-references:
  CAS: 22888-70-6
  PubChem: 96025200
  LigandBox: D08515
  NIKKAJI: J11.473A
